primary-amine oxidase
Rhea reaction RHEA:35107

Enzyme classification: EC 1.4.3.21, primary-amine oxidase
Equation: 3-nitrotyramine + O2 + H2O = 4-hydroxy-3-nitrophenylacetaldehyde + H2O2 + NH4(+)
Left side:
- 3-nitrotyramine [3-nitrotyramine zwitterion]: CHEBI:71286; formula C8H10N2O3, charge 0; SMILES [NH3+]CCc1ccc([O-])c([N+](=O)[O-])c1
- O2 [dioxygen]: CHEBI:15379; formula O2, charge 0; SMILES O=O
- H2O [water]: CHEBI:15377; formula H2O, charge 0; SMILES O
Right side:
- 4-hydroxy-3-nitrophenylacetaldehyde [4-hydroxy-3-nitrophenylacetaldehyde(1−)]: CHEBI:71287; formula C8H6NO4, charge -1; SMILES O=CCc1ccc([O-])c([N+](=O)[O-])c1
- H2O2 [hydrogen peroxide]: CHEBI:16240; formula H2O2, charge 0; SMILES OO
- NH4(+) [ammonium]: CHEBI:28938; formula H4N, charge 1; SMILES [NH4+]
Reaction SMILES (left to right): [NH3+]CCC1=CC=C([O-])C(N(=O)=O)=C1.O=O.[H]O[H]>>[H]C(=O)CC1=CC([N+](=O)[O-])=C([O-])C=C1.[H]OO[H].[H][N+]([H])([H])[H]
Status: approved, chemically balanced.
Gene Ontology function: GO:0008131 primary methylamine oxidase activity
Specific form of: a primary methyl amine + O2 + H2O = an aldehyde + H2O2 + NH4(+) (RHEA:16153)

Literature: PMID:18658270
